dendritic cell-specific transmembrane protein
KEGG ortholog K28665
Symbol: DCSTAMP

Genes in model organisms
Homo sapiens (human): DCSTAMP
Rattus norvegicus (rat): Dcstamp
